SSU72
Organism: Homo sapiens
Modification: dephosphorylation
Protein name: RNA polymerase II subunit A C-terminal domain phosphatase SSU72

Substrates and sites (the sources may list a subunit or partner of the modifying enzyme):
- POLR2A: Ser1616 [SIGNOR; PMID 15125841]; Ser1619 [SIGNOR; PMID 15125841]; Ser1623 [SIGNOR; PMID 15125841]; Ser1626 [SIGNOR; PMID 15125841]; Ser1644 [SIGNOR; PMID 15125841]; Ser1647 [SIGNOR; PMID 15125841]; Ser1651 [SIGNOR; PMID 15125841]; Ser1654 [SIGNOR; PMID 15125841]; Ser1665 [SIGNOR; PMID 15125841]; Ser1668 [SIGNOR; PMID 15125841]; Ser1672 [SIGNOR; PMID 15125841]; Ser1675 [SIGNOR; PMID 15125841]; Ser1693 [SIGNOR; PMID 15125841]; Ser1696 [SIGNOR; PMID 15125841]; Ser1714 [SIGNOR; PMID 15125841]; Ser1717 [SIGNOR; PMID 15125841]; Ser1721 [SIGNOR; PMID 15125841]; Ser1724 [SIGNOR; PMID 15125841]; Ser1735 [SIGNOR; PMID 15125841]; Ser1738 [SIGNOR; PMID 15125841]; Ser1763 [SIGNOR; PMID 15125841]; Ser1766 [SIGNOR; PMID 15125841]; Ser1784 [SIGNOR; PMID 15125841]; Ser1787 [SIGNOR; PMID 15125841]
- STAG2: Ser1224 [SIGNOR; PMID 20818333]